A KEGG ortholog group

Diseases
* Epidermodysplasia verruciformis (H00842)

Functional classification
* KEGG Orthology (KO) > Brite Hierarchies > Protein families: signaling and cellular processes > Exosome
* KEGG Orthology (KO) > Brite Hierarchies > Protein families: signaling and cellular processes > Domain-containing proteins not elsewhere classified
* Exosome > Exosomal proteins > Exosomal proteins of haemopoietic cells  (B-cell, T-cell, DC-cell, reticulocyte, and mast cell)
* Domain-containing proteins not elsewhere classified > EF-hand domain-containing proteins > Calcium binding proteins

Name of this ortholog: calcium and integrin-binding protein 1
KEGG ortholog K17259
Symbol: CIB1

Genes in model organisms
* Homo sapiens (human): CIB1
* Mus musculus (house mouse): Cib1
* Rattus norvegicus (rat): Cib1
* Danio rerio (zebrafish): cib1

Cross-references
* GO: 0043495

References
* Heineke J et al. CIB1 is a regulator of pathological cardiac hypertrophy. Nat Med 16:872-9 (2010) PMID:20639889
* Hennigs JK et al. Sweet taste receptor interacting protein CIB1 is a general inhibitor of InsP3-dependent Ca2+ release in vivo. J Neurochem 106:2249-62 (2008) PMID:18627437
